Automatic matches of the figure's words to Homo sapiens gene names (unchecked): BCL2, CDC25A, ABCA1, ABCB11, IRAK1, PDCD4, GALNT7, TRAF6

Caption: Proposed model of miRNA regulation by simvastation and possible protective role of ubiquinol. (a, b) Possible targets of miRNAs regulated in the liver. (c) miRNAs regulated in macrophages and monocytes. Targets of miRNA were hypothesized by published literature as described in text. denotes negative regulation resulting in target molecules which may be down-regulated (in green) and denotes a positive regulation resulting in target molecules which may be up-regulated (red). (a) Patients treated with 20 mg simvastatin/day had increased circulating miR-15a, miR-21, and miR-33a. miR-15a was shown to target and inhibit CDC25A, a cell-cycle regulator known for G1 to S phase progression. miR-21 has been shown to potentiate expression of Bcl-2, an anti-apoptotic protein. The balance of miR-15a and miR-21 expression in the liver may determine deterimental effects on its proliferation. (b) In addition to miR-15a and miR-21, mir-192 and miR-30b were up-regulated in patients receiving ubiquinol supplementation and in HepG2 cell lines. Their roles in proliferation and anti-apoptosis might be one possible mechanism of hepatoprotection and observed by reduced ALP and ALT. (c) In the circulation, miR-146a, miR-15a, and miR-21 were up-regulated in patients treated with simvastatin supplementated with ubiquinol. Consistent with its anti-inflammatory function, miRNAs regulated with ubiquinol supplementation reduce pro-inflammatory cytokines (NFKB) and increase anti-inflammatory cytokines (e.g., IL-10). miR-146a target molecules in the innate immune response (TLR4 signaling) pathway, directly targeting IRAK1 and TRAF6.IRAK1: interleukin-1 receptor-associated kinase; TRAF6: tumor necrosis factor receptor-assicated family; GALNT7: GalNAc transferase 7; PDCD4: programmed cell death 4 protein
Paper: MicroRNAs as biomarkers of hepatotoxicity in a randomized placebo-controlled study of simvastatin and ubiquinol supplementation. Sharon LT Pek, et al. Exp Biol Med (Maywood). 2016 Feb;241(3):317-330. PMC4935448, F4
Pathway figure: Proposed model of miRNA regulation by simvastation and possible protective role of ubiquinol
